Amine (cpd11731) in ModelSEED biochemistry

formula H2NR, charge 0, mass 17.0

Consumed in:
- S-Adenosyl-L-methionine + Amine <=> S-Adenosyl-homocysteine + Methylated amine (rxn06248, EC 2.1.1.49)
- 3-phosphoadenylylsulfate + Amine <=> Adenosine 3-5-bisphosphate + H+ + Sulfamate (rxn06249, EC 2.8.2.3)
- H2O + O2 + Amine <=> NH3 + H2O2 + RCHO (rxn07055, EC 1.4.3.10, 1.4.3.12)